Pathway figure: The effect of exogenous calcium on mitochondria, respiratory metabolism enzymes and ion transport in cucumber roots under hypoxia
Paper: The effect of exogenous calcium on mitochondria, respiratory metabolism enzymes and ion transport in cucumber roots under hypoxia. Lizhong He, et al. Sci Rep. 2015;5:11391. PMC4548228, F9

Caption: The model is based on the results presented here. The red arrow with a straight line and + symbol indicates up-regulation. The blue arrow with a curve and − symbol indicates down-regulation. GORK: guard cell outward rectifying K+ channel; SKOR: stelar K+ outward rectifier.
